MNXR187833: reaction in the MetaNetX namespace

Reaction: D-galactose (MNXM1108176) [side 1] + H(+) (MNXM1) [side 2] + N(pros)-phospho-L-histidine residue (MNXM726468) [side 2] = aldehydo-D-galactose 6-phosphate (MNXM1368258) [side 2] + Protein-Histidines (MNXM680853) [side 2]
Mass and charge balanced. Transport between compartments.

The same reaction in each source database:
- ModelSEED rxn48145: Galactose [outside] + PTSH-PHOSPHORYLATED [inside] = Protein-Histidines [inside] + aldehydo-D-galactose 6-phosphate [inside]
